Possible Homo sapiens genes, matched automatically to the figure's text: BRD4, MYC, CTNNB1

Caption: During normal cellular conditions, BRD4 recognizes acetylated lysine residues on histones and recruits positive transcription elongation factor b (P-TEFb) to promote transcriptional elongation by RNA polymerase II of key oncogenic drivers such as MYC. BET inhibition (BETi) prevents acetyl lysine binding by the bromodomains on BRD4 and abrogates expression of MYC. In resistant cells, however, repression of the Wnt pathway by the polycomb repressive complex 2 (PRC2) is dampened. Together with its target genes, Wnt signaling is able to restore expression of genes such as MYC and promote resistance to BET inhibition.
Paper: aBETting therapeutic resistance by Wnt signaling. Carl G Engelke, et al. Cell Res. 2015 Nov;25(11):1187-1188. PMC4650429, Figure 1
Pathway figure: During normal cellular conditions, BRD4 recognizes acetylated lysine residues on histones and recruits positive transcription elongation factor b (P-TEFb) to promote transcriptional elongation by RNA polymerase II of key oncogenic drivers such as MYC
